TRNA modification in Salmonella choleraesuis (strain SC-B67)

Class: tRNA modification

Member: tRNA-cytidine(32) 2-sulfurtransferase, gene ttcA (SCH_1649), UniProt Q57P06, EC 2.8.1.-
  cytidine(32) in tRNA + S-sulfanyl-L-cysteinyl-[cysteine desulfurase] + AH2 + ATP => 2-thiocytidine(32) in tRNA + L-cysteinyl-[cysteine desulfurase] + A + AMP + diphosphate + H(+) [RHEA:57048]
  Cofactors: Mg(2+), [4Fe-4S] cluster
  Location: Cytoplasm
  Evidence for the pathway: by sequence model
Member: Sulfur carrier protein TusA, gene tusA (SCH_3507), UniProt Q57IP9
  Location: Cytoplasm
  Function: Sulfur carrier protein involved in sulfur trafficking in the cell. Part of a sulfur-relay system required for 2-thiolation during synthesis of 2-thiouridine of the modified wobble base 5-methylaminomethyl-2-thiouridine (mnm(5)s(2)U) in tRNA. Interacts with IscS and stimulates its cysteine desulfurase activity. Accepts an activated sulfur from IscS, which is then transferred to TusD, and thus determines the direction of sulfur flow from IscS to 2-thiouridine formation. Also appears to be involved in sulfur transfer for the biosynthesis of molybdopterin.
  Evidence for the pathway: by sequence model
